# UDP-N-acetyl-alpha-D-galactosamine:ditrans,octacis-undecaprenyl phosphate N-acetyl-D-galactosaminephosphotransferase
KEGG reaction R10465

Equation:
UDP-N-acetyl-D-galactosamine + di-trans,poly-cis-Undecaprenyl phosphate <=> UMP + N-Acetyl-alpha-D-galactosaminyl-diphospho-ditrans,octacis-undecaprenol

Compounds:
  UMP (C00105, C9H13N2O9P)
  UDP-N-acetyl-D-galactosamine (C00203, C17H27N3O17P2)
  di-trans,poly-cis-Undecaprenyl phosphate (C17556, C55H91O4P)
  N-Acetyl-alpha-D-galactosaminyl-diphospho-ditrans,octacis-undecaprenol (C20620, C63H105NO12P2)

Substrate-product pairs:
  UMP / UDP-N-acetyl-D-galactosamine (RC00002)
  di-trans,poly-cis-Undecaprenyl phosphate / N-Acetyl-alpha-D-galactosaminyl-diphospho-ditrans,octacis-undecaprenol (RC00002)

Enzymes:
  UDP-N-acetylgalactosamine-undecaprenyl-phosphate N-acetylgalactosaminephosphotransferase (EC 2.7.8.40)

Cross-references:
  RHEA: 36790
